triclopyr
Rattus norvegicus, Comparative Toxicogenomics Database, MeSH C032742

Effects on cell and tissue processes:
- triclopyr affects adult feeding behavior (PMID 33217531)
